lipopolysaccharide, Escherichia coli O111 B4 (part 5 of 12)
Mus musculus, Comparative Toxicogenomics Database, MeSH C440499

- [Aluminum co-treated with Copper] inhibits the reaction [lipopolysaccharide, Escherichia coli O111 B4 affects the localization of JUN protein] (PMID 23690655)
- Drugs, Chinese Herbal inhibits the reaction [lipopolysaccharide, Escherichia coli O111 B4 results in increased phosphorylation of JUN protein] (PMID 23178662)
- feruloyltyramine analog inhibits the reaction [lipopolysaccharide, Escherichia coli O111 B4 results in increased expression of JUN protein] (PMID 25843058)
- [lipopolysaccharide, Escherichia coli O111 B4 co-treated with Galactose] affects the localization of and results in increased expression of JUN protein modified form (PMID 23535186)
- lipopolysaccharide, Escherichia coli O111 B4 results in increased expression of and affects the localization of JUN protein (PMID 25913072)
- pipoxolan inhibits the reaction [lipopolysaccharide, Escherichia coli O111 B4 affects the localization of JUN protein] (PMID 32677756)
- scoparone inhibits the reaction [[Galactose co-treated with lipopolysaccharide, Escherichia coli O111 B4] affects the localization of and results in increased expression of JUN protein modified form] (PMID 23535186)
- GSK-J4 inhibits the reaction [lipopolysaccharide, Escherichia coli O111 B4 results in increased expression of KDM5A mRNA] (PMID 36537648)
- GSK-J4 inhibits the reaction [lipopolysaccharide, Escherichia coli O111 B4 results in increased expression of KDM5A protein] (PMID 36537648)
- GSK-J4 inhibits the reaction [lipopolysaccharide, Escherichia coli O111 B4 results in increased expression of KDM6B mRNA] (PMID 36537648)
- GSK-J4 inhibits the reaction [lipopolysaccharide, Escherichia coli O111 B4 results in increased expression of KDM6B protein] (PMID 36537648)
- Dexamethasone inhibits the reaction [lipopolysaccharide, Escherichia coli O111 B4 results in increased expression of KEAP1 protein] (PMID 38729284)
- diallyl disulfide promotes the reaction [lipopolysaccharide, Escherichia coli O111 B4 results in decreased expression of KEAP1 protein] (PMID 34896185)
- forsythiaside inhibits the reaction [lipopolysaccharide, Escherichia coli O111 B4 results in increased expression of KEAP1 mRNA] (PMID 38729284)
- forsythiaside inhibits the reaction [lipopolysaccharide, Escherichia coli O111 B4 results in increased expression of KEAP1 protein] (PMID 38729284)
- [Plant Preparations co-treated with lipopolysaccharide, Escherichia coli O111 B4] results in decreased expression of KEAP1 protein (PMID 24675710)
- pipoxolan inhibits the reaction [lipopolysaccharide, Escherichia coli O111 B4 results in increased expression of LBP protein] (PMID 32677756)
- Dronabinol inhibits the reaction [lipopolysaccharide, Escherichia coli O111 B4 results in increased expression of LCN2 mRNA] (PMID 32385136)
- Chloroquine inhibits the reaction [lipopolysaccharide, Escherichia coli O111 B4 results in increased secretion of LEP protein] (PMID 22341560)
- (+)-JQ1 compound inhibits the reaction [lipopolysaccharide, Escherichia coli O111 B4 results in increased expression of LIF mRNA] (PMID 24799421)
- LRCH4 protein binds to and affects the localization of lipopolysaccharide, Escherichia coli O111 B4 (PMID 30523158)
- LRCH4 protein promotes the reaction [lipopolysaccharide, Escherichia coli O111 B4 results in increased activity of RELA protein] (PMID 30523158)
- LRCH4 protein promotes the reaction [lipopolysaccharide, Escherichia coli O111 B4 results in increased expression of TNF mRNA] (PMID 30523158)
- LRCH4 protein promotes the reaction [lipopolysaccharide, Escherichia coli O111 B4 results in increased expression of TNF protein] (PMID 30523158)
- LRCH4 protein promotes the reaction [lipopolysaccharide, Escherichia coli O111 B4 results in increased phosphorylation of MAPK8 protein] (PMID 30523158)
- LRCH4 protein promotes the reaction [lipopolysaccharide, Escherichia coli O111 B4 results in increased phosphorylation of MAPK9 protein] (PMID 30523158)
- Glycyrrhetinic Acid inhibits the reaction [lipopolysaccharide, Escherichia coli O111 B4 results in increased expression of [TLR4 protein binds to LY96 protein]] (PMID 28213090)
- lipopolysaccharide, Escherichia coli O111 B4 results in increased expression of [TLR4 protein binds to LY96 protein] (PMID 28213090)
- lipopolysaccharide, Escherichia coli O111 B4 inhibits the reaction [Glucose results in increased expression of MAFA mRNA] (PMID 22558381)
- TLR4 affects the reaction [lipopolysaccharide, Escherichia coli O111 B4 inhibits the reaction [Glucose results in increased expression of MAFA mRNA]] (PMID 22558381)
- [2-(4-morpholinyl)-8-phenyl-4H-1-benzopyran-4-one co-treated with forsythiaside] inhibits the reaction [lipopolysaccharide, Escherichia coli O111 B4 results in decreased expression of MAP1LC3B protein] (PMID 38729284)
- 2-(4-morpholinyl)-8-phenyl-4H-1-benzopyran-4-one inhibits the reaction [lipopolysaccharide, Escherichia coli O111 B4 results in decreased expression of MAP1LC3B protein] (PMID 38729284)
- Dexamethasone inhibits the reaction [lipopolysaccharide, Escherichia coli O111 B4 results in decreased expression of MAP1LC3B mRNA] (PMID 38729284)
- Dexamethasone inhibits the reaction [lipopolysaccharide, Escherichia coli O111 B4 results in decreased lipidation of MAP1LC3B protein] (PMID 38729284)
- forsythiaside inhibits the reaction [lipopolysaccharide, Escherichia coli O111 B4 results in decreased expression of and results in decreased lipidation of MAP1LC3B protein] (PMID 38729284)
- forsythiaside inhibits the reaction [lipopolysaccharide, Escherichia coli O111 B4 results in decreased expression of MAP1LC3B mRNA] (PMID 38729284)
- lipopolysaccharide, Escherichia coli O111 B4 results in decreased expression of and results in decreased lipidation of MAP1LC3B protein (PMID 38729284)
- alpha-chaconine inhibits the reaction [lipopolysaccharide, Escherichia coli O111 B4 results in increased phosphorylation of MAP2K7 protein] (PMID 25913072)
- 2,7-dioxo-2,7-dihydro-3H-naphtho(1,2,3-de)quinoline-1-carboxylate inhibits the reaction [[lipopolysaccharide, Escherichia coli O111 B4 co-treated with TNF protein] results in increased phosphorylation of MAP3K5 protein] (PMID 30240693)
- Berberine inhibits the reaction [[lipopolysaccharide, Escherichia coli O111 B4 co-treated with TNF protein] results in decreased expression of and results in increased phosphorylation of MAP3K5 protein] (PMID 30240693)
- [lipopolysaccharide, Escherichia coli O111 B4 co-treated with Okadaic Acid co-treated with Fingolimod Hydrochloride] results in increased expression of MAP3K5 mRNA (PMID 33069748)
- [lipopolysaccharide, Escherichia coli O111 B4 co-treated with TNF protein] results in decreased expression of and results in increased phosphorylation of MAP3K5 protein (PMID 30240693)
- MIR23A mRNA inhibits the reaction [[lipopolysaccharide, Escherichia coli O111 B4 co-treated with TNF protein] results in decreased expression of and results in increased phosphorylation of MAP3K5 protein] (PMID 30240693)
- alpha-chaconine inhibits the reaction [lipopolysaccharide, Escherichia coli O111 B4 results in increased phosphorylation of MAP3K7 protein] (PMID 25913072)
- labdanolic acid methyl ester inhibits the reaction [lipopolysaccharide, Escherichia coli O111 B4 results in increased phosphorylation of MAP3K7 protein] (PMID 22036724)
- 2',4'-dihydroxy-6'-methoxy-3',5'-dimethylchalcone inhibits the reaction [lipopolysaccharide, Escherichia coli O111 B4 results in increased phosphorylation of MAPK1 protein] (PMID 31029725)
- 2'-benzoyloxycinnamaldehyde inhibits the reaction [lipopolysaccharide, Escherichia coli O111 B4 results in increased phosphorylation of MAPK1 protein] (PMID 20933287)
- [3,4-di-O-caffeoylquinic acid co-treated with 3,5-dicaffeoylquinic acid co-treated with 4,5-dicaffeoyl quinic acid] inhibits the reaction [lipopolysaccharide, Escherichia coli O111 B4 results in increased phosphorylation of MAPK1 protein] (PMID 30654100)
- bicyclol inhibits the reaction [lipopolysaccharide, Escherichia coli O111 B4 results in increased phosphorylation of MAPK1 protein] (PMID 38735591)
- Chloroquine inhibits the reaction [lipopolysaccharide, Escherichia coli O111 B4 results in increased phosphorylation of MAPK1 protein] (PMID 22341560)
- cinnamaldehyde inhibits the reaction [lipopolysaccharide, Escherichia coli O111 B4 results in increased phosphorylation of MAPK1 protein] (PMID 17868967)
- diallyl disulfide inhibits the reaction [lipopolysaccharide, Escherichia coli O111 B4 results in increased phosphorylation of MAPK1 protein] (PMID 34896185)
- Genistein analog inhibits the reaction [lipopolysaccharide, Escherichia coli O111 B4 results in increased phosphorylation of MAPK1 protein] (PMID 25447760)
- Glucose promotes the reaction [lipopolysaccharide, Escherichia coli O111 B4 results in increased phosphorylation of MAPK1 protein] (PMID 29753610)
- isoliquiritigenin inhibits the reaction [lipopolysaccharide, Escherichia coli O111 B4 results in increased phosphorylation of MAPK1 protein] (PMID 18295200)
- mangiferin analog inhibits the reaction [lipopolysaccharide, Escherichia coli O111 B4 results in increased phosphorylation of MAPK1 protein] (PMID 27474068)
- monodansylcadaverine inhibits the reaction [lipopolysaccharide, Escherichia coli O111 B4 results in increased phosphorylation of MAPK1 protein] (PMID 22341560)
- N'-(3,4-dihydroxybenzylidene)-3-hydroxy-2-naphthahydrazide inhibits the reaction [lipopolysaccharide, Escherichia coli O111 B4 results in increased phosphorylation of MAPK1 protein] (PMID 22341560)
- nuciferine inhibits the reaction [lipopolysaccharide, Escherichia coli O111 B4 results in increased phosphorylation of MAPK1 protein] (PMID 36577154)
- p-hydroxycinnamaldehyde inhibits the reaction [lipopolysaccharide, Escherichia coli O111 B4 results in increased phosphorylation of MAPK1 protein] (PMID 20933287)
- pipoxolan inhibits the reaction [lipopolysaccharide, Escherichia coli O111 B4 results in increased phosphorylation of MAPK1 protein] (PMID 32677756)
- Plant Extracts inhibits the reaction [lipopolysaccharide, Escherichia coli O111 B4 results in increased phosphorylation of MAPK1 protein] (PMID 21537903)
- Plant Preparations inhibits the reaction [lipopolysaccharide, Escherichia coli O111 B4 results in increased phosphorylation of MAPK1 protein] (PMID 24675710)
- Quercetin inhibits the reaction [lipopolysaccharide, Escherichia coli O111 B4 results in increased phosphorylation of MAPK1 protein] (PMID 19265175, 23353651)
- Silymarin inhibits the reaction [lipopolysaccharide, Escherichia coli O111 B4 results in increased phosphorylation of MAPK1 protein] (PMID 29753610)
- Silymarin promotes the reaction [Glucose promotes the reaction [lipopolysaccharide, Escherichia coli O111 B4 results in increased phosphorylation of MAPK1 protein]] (PMID 29753610)
- TOLLIP protein affects the reaction [Quercetin inhibits the reaction [lipopolysaccharide, Escherichia coli O111 B4 results in increased phosphorylation of MAPK1 protein]] (PMID 23353651)
- wogonin affects the reaction [lipopolysaccharide, Escherichia coli O111 B4 results in increased phosphorylation of MAPK1 protein] (PMID 26892447)
- bicyclol inhibits the reaction [lipopolysaccharide, Escherichia coli O111 B4 results in increased phosphorylation of MAPK11 protein] (PMID 38735591)
- bicyclol inhibits the reaction [lipopolysaccharide, Escherichia coli O111 B4 results in increased phosphorylation of MAPK12 protein] (PMID 38735591)
- bicyclol inhibits the reaction [lipopolysaccharide, Escherichia coli O111 B4 results in increased phosphorylation of MAPK13 protein] (PMID 38735591)
- bicyclol inhibits the reaction [lipopolysaccharide, Escherichia coli O111 B4 results in increased phosphorylation of MAPK14 protein] (PMID 38735591)
- 2',4'-dihydroxy-6'-methoxy-3',5'-dimethylchalcone inhibits the reaction [lipopolysaccharide, Escherichia coli O111 B4 results in increased phosphorylation of MAPK3 protein] (PMID 31029725)
- 2'-benzoyloxycinnamaldehyde inhibits the reaction [lipopolysaccharide, Escherichia coli O111 B4 results in increased phosphorylation of MAPK3 protein] (PMID 20933287)
- [3,4-di-O-caffeoylquinic acid co-treated with 3,5-dicaffeoylquinic acid co-treated with 4,5-dicaffeoyl quinic acid] inhibits the reaction [lipopolysaccharide, Escherichia coli O111 B4 results in increased phosphorylation of MAPK3 protein] (PMID 30654100)
- bicyclol inhibits the reaction [lipopolysaccharide, Escherichia coli O111 B4 results in increased phosphorylation of MAPK3 protein] (PMID 38735591)
- Chloroquine inhibits the reaction [lipopolysaccharide, Escherichia coli O111 B4 results in increased phosphorylation of MAPK3 protein] (PMID 22341560)
- cinnamaldehyde inhibits the reaction [lipopolysaccharide, Escherichia coli O111 B4 results in increased phosphorylation of MAPK3 protein] (PMID 17868967)
- diallyl disulfide inhibits the reaction [lipopolysaccharide, Escherichia coli O111 B4 results in increased phosphorylation of MAPK3 protein] (PMID 34896185)
- Genistein analog inhibits the reaction [lipopolysaccharide, Escherichia coli O111 B4 results in increased phosphorylation of MAPK3 protein] (PMID 25447760)
- Glucose promotes the reaction [lipopolysaccharide, Escherichia coli O111 B4 results in increased phosphorylation of MAPK3 protein] (PMID 29753610)
- isoliquiritigenin inhibits the reaction [lipopolysaccharide, Escherichia coli O111 B4 results in increased phosphorylation of MAPK3 protein] (PMID 18295200)
- mangiferin analog inhibits the reaction [lipopolysaccharide, Escherichia coli O111 B4 results in increased phosphorylation of MAPK3 protein] (PMID 27474068)
- monodansylcadaverine inhibits the reaction [lipopolysaccharide, Escherichia coli O111 B4 results in increased phosphorylation of MAPK3 protein] (PMID 22341560)
- N'-(3,4-dihydroxybenzylidene)-3-hydroxy-2-naphthahydrazide inhibits the reaction [lipopolysaccharide, Escherichia coli O111 B4 results in increased phosphorylation of MAPK3 protein] (PMID 22341560)
- nuciferine inhibits the reaction [lipopolysaccharide, Escherichia coli O111 B4 results in increased phosphorylation of MAPK3 protein] (PMID 36577154)
- p-hydroxycinnamaldehyde inhibits the reaction [lipopolysaccharide, Escherichia coli O111 B4 results in increased phosphorylation of MAPK3 protein] (PMID 20933287)
- pipoxolan inhibits the reaction [lipopolysaccharide, Escherichia coli O111 B4 results in increased phosphorylation of MAPK3 protein] (PMID 32677756)
- Plant Extracts inhibits the reaction [lipopolysaccharide, Escherichia coli O111 B4 results in increased phosphorylation of MAPK3 protein] (PMID 21537903)
- Plant Preparations inhibits the reaction [lipopolysaccharide, Escherichia coli O111 B4 results in increased phosphorylation of MAPK3 protein] (PMID 24675710)
- Quercetin inhibits the reaction [lipopolysaccharide, Escherichia coli O111 B4 results in increased phosphorylation of MAPK3 protein] (PMID 19265175, 23353651)
- Silymarin inhibits the reaction [lipopolysaccharide, Escherichia coli O111 B4 results in increased phosphorylation of MAPK3 protein] (PMID 29753610)
- Silymarin promotes the reaction [Glucose promotes the reaction [lipopolysaccharide, Escherichia coli O111 B4 results in increased phosphorylation of MAPK3 protein]] (PMID 29753610)
- TOLLIP protein affects the reaction [Quercetin inhibits the reaction [lipopolysaccharide, Escherichia coli O111 B4 results in increased phosphorylation of MAPK3 protein]] (PMID 23353651)
- wogonin affects the reaction [lipopolysaccharide, Escherichia coli O111 B4 results in increased phosphorylation of MAPK3 protein] (PMID 26892447)
- 2',4'-dihydroxy-6'-methoxy-3',5'-dimethylchalcone inhibits the reaction [lipopolysaccharide, Escherichia coli O111 B4 results in increased phosphorylation of MAPK8 protein] (PMID 31029725)
- 2'-benzoyloxycinnamaldehyde inhibits the reaction [lipopolysaccharide, Escherichia coli O111 B4 results in increased phosphorylation of MAPK8 protein] (PMID 20933287)
- alpha-chaconine inhibits the reaction [lipopolysaccharide, Escherichia coli O111 B4 results in increased phosphorylation of MAPK8 protein] (PMID 25913072)
- bicyclol inhibits the reaction [lipopolysaccharide, Escherichia coli O111 B4 results in increased phosphorylation of MAPK8 protein] (PMID 38735591)
- Chloroquine inhibits the reaction [lipopolysaccharide, Escherichia coli O111 B4 results in increased phosphorylation of MAPK8 protein] (PMID 22341560)
- Chlorpromazine promotes the reaction [lipopolysaccharide, Escherichia coli O111 B4 results in increased phosphorylation of MAPK8 protein] (PMID 23238562)
- cinnamaldehyde inhibits the reaction [lipopolysaccharide, Escherichia coli O111 B4 results in increased phosphorylation of MAPK8 protein] (PMID 17868967)
- diallyl disulfide inhibits the reaction [lipopolysaccharide, Escherichia coli O111 B4 results in increased phosphorylation of MAPK8 protein] (PMID 34896185)
- monodansylcadaverine inhibits the reaction [lipopolysaccharide, Escherichia coli O111 B4 results in increased phosphorylation of MAPK8 protein] (PMID 22341560)
- N'-(3,4-dihydroxybenzylidene)-3-hydroxy-2-naphthahydrazide inhibits the reaction [lipopolysaccharide, Escherichia coli O111 B4 results in increased phosphorylation of MAPK8 protein] (PMID 22341560)
- p-hydroxycinnamaldehyde inhibits the reaction [lipopolysaccharide, Escherichia coli O111 B4 results in increased phosphorylation of MAPK8 protein] (PMID 20933287)
- pipoxolan inhibits the reaction [lipopolysaccharide, Escherichia coli O111 B4 results in increased phosphorylation of MAPK8 protein] (PMID 32677756)
- Plant Extracts inhibits the reaction [lipopolysaccharide, Escherichia coli O111 B4 results in increased phosphorylation of MAPK8 protein] (PMID 21537903, 28984087)
- TES protein inhibits the reaction [lipopolysaccharide, Escherichia coli O111 B4 results in increased phosphorylation of MAPK8 protein] (PMID 39237074)
- TIRAP gene mutant form inhibits the reaction [Chlorpromazine promotes the reaction [lipopolysaccharide, Escherichia coli O111 B4 results in increased phosphorylation of MAPK8 protein]] (PMID 23238562)
- [3,4-di-O-caffeoylquinic acid co-treated with 3,5-dicaffeoylquinic acid co-treated with 4,5-dicaffeoyl quinic acid] inhibits the reaction [lipopolysaccharide, Escherichia coli O111 B4 results in increased phosphorylation of MAPK9 protein] (PMID 30654100)
- alpha-chaconine inhibits the reaction [lipopolysaccharide, Escherichia coli O111 B4 results in increased phosphorylation of MAPK9 protein] (PMID 25913072)
- cinnamaldehyde inhibits the reaction [lipopolysaccharide, Escherichia coli O111 B4 results in increased phosphorylation of MAPK9 protein] (PMID 17868967)
- Plant Extracts inhibits the reaction [lipopolysaccharide, Escherichia coli O111 B4 results in increased phosphorylation of MAPK9 protein] (PMID 28984087)
- Resveratrol inhibits the reaction [lipopolysaccharide, Escherichia coli O111 B4 results in decreased expression of MC2R protein] (PMID 27052214)
- cirsilineol inhibits the reaction [lipopolysaccharide, Escherichia coli O111 B4 results in increased expression of MCL1 protein] (PMID 33949057)
- MIR23A mRNA inhibits the reaction [[lipopolysaccharide, Escherichia coli O111 B4 co-treated with TNF protein] results in increased expression of TLR4 mRNA] (PMID 30240693)
- MIR23A mRNA inhibits the reaction [[lipopolysaccharide, Escherichia coli O111 B4 co-treated with TNF protein] results in increased expression of TRAF2 mRNA] (PMID 30240693)
- MIR23A mRNA inhibits the reaction [[lipopolysaccharide, Escherichia coli O111 B4 co-treated with TNF protein] results in increased secretion of TLR4 protein] (PMID 30240693)
- MIR23A mRNA inhibits the reaction [[lipopolysaccharide, Escherichia coli O111 B4 co-treated with TNF protein] results in increased secretion of TRAF2 protein] (PMID 30240693)
- Curcumin inhibits the reaction [[Ovalbumin co-treated with lipopolysaccharide, Escherichia coli O111 B4] results in increased activity of MMP9 protein] (PMID 34998855)
- [Dexamethasone co-treated with Curcumin] inhibits the reaction [[Ovalbumin co-treated with lipopolysaccharide, Escherichia coli O111 B4] results in increased expression of and results in increased activity of MMP9 protein] (PMID 34998855)
- [Ovalbumin co-treated with lipopolysaccharide, Escherichia coli O111 B4] results in increased expression of and results in increased activity of MMP9 protein (PMID 34998855)
- alkannin inhibits the reaction [lipopolysaccharide, Escherichia coli O111 B4 results in increased activity of MPO protein] (PMID 30924981)
- cirsilineol inhibits the reaction [lipopolysaccharide, Escherichia coli O111 B4 results in increased activity of MPO protein] (PMID 33949057)
- Curcumin inhibits the reaction [[Ovalbumin co-treated with lipopolysaccharide, Escherichia coli O111 B4] results in increased activity of MPO protein] (PMID 34998855)
- [Dexamethasone co-treated with Curcumin] inhibits the reaction [[Ovalbumin co-treated with lipopolysaccharide, Escherichia coli O111 B4] results in increased activity of MPO protein] (PMID 34998855)
- Dexamethasone inhibits the reaction [lipopolysaccharide, Escherichia coli O111 B4 results in increased activity of MPO protein] (PMID 30924981)
- Dexamethasone inhibits the reaction [lipopolysaccharide, Escherichia coli O111 B4 results in increased expression of MPO protein] (PMID 38729284)
- Dexamethasone inhibits the reaction [[Ovalbumin co-treated with lipopolysaccharide, Escherichia coli O111 B4] results in increased activity of MPO protein] (PMID 34998855)
- fasudil inhibits the reaction [lipopolysaccharide, Escherichia coli O111 B4 results in increased activity of MPO protein] (PMID 30924981)
- forsythiaside inhibits the reaction [lipopolysaccharide, Escherichia coli O111 B4 results in increased expression of MPO protein] (PMID 38729284)
- [Ovalbumin co-treated with lipopolysaccharide, Escherichia coli O111 B4] results in increased activity of MPO protein (PMID 34998855)
- vinpocetine inhibits the reaction [lipopolysaccharide, Escherichia coli O111 B4 results in increased expression of MPO protein] (PMID 25980587)
- [lipopolysaccharide, Escherichia coli O111 B4 co-treated with GSK-J4] results in increased expression of MRC1 protein (PMID 36537648)
- [2-(4-morpholinyl)-8-phenyl-4H-1-benzopyran-4-one co-treated with forsythiaside] inhibits the reaction [lipopolysaccharide, Escherichia coli O111 B4 results in increased phosphorylation of MTOR protein] (PMID 38729284)
- 2-(4-morpholinyl)-8-phenyl-4H-1-benzopyran-4-one inhibits the reaction [lipopolysaccharide, Escherichia coli O111 B4 results in increased phosphorylation of MTOR protein] (PMID 38729284)
- Dexamethasone inhibits the reaction [lipopolysaccharide, Escherichia coli O111 B4 results in increased phosphorylation of MTOR protein] (PMID 38729284)
- forsythiaside inhibits the reaction [lipopolysaccharide, Escherichia coli O111 B4 results in increased phosphorylation of MTOR protein] (PMID 38729284)
- bicyclol inhibits the reaction [lipopolysaccharide, Escherichia coli O111 B4 promotes the reaction [MYD88 protein binds to TLR4 protein]] (PMID 38735591)
- Chloroquine inhibits the reaction [lipopolysaccharide, Escherichia coli O111 B4 results in increased expression of MYD88 mRNA] (PMID 22341560)
- cirsilineol inhibits the reaction [lipopolysaccharide, Escherichia coli O111 B4 results in increased expression of MYD88 protein] (PMID 33949057)
- deoxynivalenol inhibits the reaction [lipopolysaccharide, Escherichia coli O111 B4 results in increased expression of MYD88 protein] (PMID 26961612)
- ethyl 6-(N-(2-chloro-4-fluorophenyl)sulfamoyl)cyclohex-1-ene-1-carboxylate inhibits the reaction [lipopolysaccharide, Escherichia coli O111 B4 results in increased expression of MYD88 protein] (PMID 34516974)
- [Galactose co-treated with lipopolysaccharide, Escherichia coli O111 B4] results in increased expression of MYD88 protein (PMID 23535186)
- harpagide inhibits the reaction [lipopolysaccharide, Escherichia coli O111 B4 results in increased expression of MYD88 protein] (PMID 34516974)
- lipopolysaccharide, Escherichia coli O111 B4 promotes the reaction [MYD88 protein binds to TLR4 protein] (PMID 38735591)
- MYD88 affects the reaction [lipopolysaccharide, Escherichia coli O111 B4 results in increased expression of PRKN mRNA] (PMID 21858193)
- MYD88 affects the reaction [lipopolysaccharide, Escherichia coli O111 B4 results in increased expression of PRKN protein] (PMID 21858193)
- MYD88 affects the susceptibility to lipopolysaccharide, Escherichia coli O111 B4 (PMID 21858193)
- MYD88 protein affects the reaction [lipopolysaccharide, Escherichia coli O111 B4 results in increased secretion of TNF protein] (PMID 22341560)
- pipoxolan inhibits the reaction [lipopolysaccharide, Escherichia coli O111 B4 results in increased expression of MYD88 protein] (PMID 32677756)
- scoparone inhibits the reaction [[Galactose co-treated with lipopolysaccharide, Escherichia coli O111 B4] results in increased expression of MYD88 protein] (PMID 23535186)
- kaempferol inhibits the reaction [lipopolysaccharide, Escherichia coli O111 B4 results in increased phosphorylation of MYL2 protein] (PMID 38823539)
- Chloramphenicol inhibits the reaction [lipopolysaccharide, Escherichia coli O111 B4 results in decreased expression of ND1 mRNA] (PMID 21767162)
- Dexamethasone inhibits the reaction [lipopolysaccharide, Escherichia coli O111 B4 results in decreased expression of NFE2L2 protein] (PMID 38729284)
- diallyl disulfide affects the reaction [lipopolysaccharide, Escherichia coli O111 B4 results in decreased expression of NFE2L2 protein] (PMID 34896185)
- forsythiaside inhibits the reaction [lipopolysaccharide, Escherichia coli O111 B4 results in decreased expression of NFE2L2 mRNA] (PMID 38729284)
- forsythiaside inhibits the reaction [lipopolysaccharide, Escherichia coli O111 B4 results in decreased expression of NFE2L2 protein] (PMID 38729284)
- [manganese chloride co-treated with lipopolysaccharide, Escherichia coli O111 B4] results in increased expression of NFE2L2 protein (PMID 21963524)
- NFE2L2 gene mutant form inhibits the reaction [Curcumin inhibits the reaction [lipopolysaccharide, Escherichia coli O111 B4 results in increased expression of NOS2 mRNA]] (PMID 25387343)
- NFE2L2 gene mutant form inhibits the reaction [Curcumin inhibits the reaction [lipopolysaccharide, Escherichia coli O111 B4 results in increased expression of PTGS2 mRNA]] (PMID 25387343)
- NFE2L2 gene mutant form inhibits the reaction [phenethyl isothiocyanate inhibits the reaction [lipopolysaccharide, Escherichia coli O111 B4 results in increased expression of PTGS2 mRNA]] (PMID 25387343)
- NFE2L2 gene mutant form inhibits the reaction [phenethyl isothiocyanate inhibits the reaction [lipopolysaccharide, Escherichia coli O111 B4 results in increased expression of PTGS2 protein]] (PMID 25387343)
- NFE2L2 gene mutant form inhibits the reaction [phenethyl isothiocyanate inhibits the reaction [lipopolysaccharide, Escherichia coli O111 B4 results in increased expression of TNF mRNA]] (PMID 25387343)
- NFE2L2 gene mutant form inhibits the reaction [phenethyl isothiocyanate inhibits the reaction [lipopolysaccharide, Escherichia coli O111 B4 results in increased secretion of TNF protein]] (PMID 25387343)
- NFE2L2 protein affects the reaction [diallyl disulfide inhibits the reaction [lipopolysaccharide, Escherichia coli O111 B4 results in decreased expression of NQO1 mRNA]] (PMID 34896185)
- NFE2L2 protein affects the reaction [diallyl disulfide inhibits the reaction [lipopolysaccharide, Escherichia coli O111 B4 results in increased expression of TNF mRNA]] (PMID 34896185)
- NFE2L2 protein affects the reaction [lipopolysaccharide, Escherichia coli O111 B4 results in decreased expression of NQO1 mRNA] (PMID 34896185)
- NFE2L2 protein affects the reaction [lipopolysaccharide, Escherichia coli O111 B4 results in increased expression of TNF mRNA] (PMID 34896185)
- NFE2L2 protein results in increased susceptibility to [lipopolysaccharide, Escherichia coli O111 B4 co-treated with phenethyl isothiocyanate] (PMID 25387343)
- pipoxolan inhibits the reaction [lipopolysaccharide, Escherichia coli O111 B4 affects the localization of NFE2L2 protein] (PMID 32677756)
- Chloroquine inhibits the reaction [lipopolysaccharide, Escherichia coli O111 B4 results in increased activity of NFKB1 protein] (PMID 22341560)
- isoliquiritigenin inhibits the reaction [lipopolysaccharide, Escherichia coli O111 B4 affects the localization of NFKB1 protein] (PMID 18295200)
- monodansylcadaverine inhibits the reaction [lipopolysaccharide, Escherichia coli O111 B4 results in increased activity of NFKB1 protein] (PMID 22341560)
- N'-(3,4-dihydroxybenzylidene)-3-hydroxy-2-naphthahydrazide inhibits the reaction [lipopolysaccharide, Escherichia coli O111 B4 results in increased activity of NFKB1 protein] (PMID 22341560)
- Plant Preparations inhibits the reaction [lipopolysaccharide, Escherichia coli O111 B4 affects the localization of NFKB1 protein] (PMID 24675710)
- sodium arsenite inhibits the reaction [lipopolysaccharide, Escherichia coli O111 B4 results in increased activity of NFKB1 protein] (PMID 10896383)
